FAN1: pathway-derived functional interactions
Reactome functional interaction network. Organism: Homo sapiens.

FAN1 is functionally linked, without direction, to [same complex, shared input] CENPS, CENPX, DCLRE1A, EME1, ERCC1, ERCC4, FAAP100, FAAP20, FAAP24, FANCA, FANCB, FANCC, FANCD2, FANCE, FANCF, FANCG, FANCI, FANCL, FANCM, MUS81, RPS27A, SLX1A, SLX4, UBA52, UBB, UBC.
FAN1 is inhibited by (-) [inhibition] USP1, WDR48.